Drug: Daclatasvir, asunaprevir and beclabuvir
KEGG drug D10882
Also called: Ximency (TN)

[Properties]
Component: (Daclatasvir dihydrochloride | Daclatasvir), Asunaprevir, (Beclabuvir hydrochloride | Beclabuvir)

[Efficacy]
Antiviral

[Targets]
HCV NS3/4A protease
HCV NS5A
HCV NS5B

[Pathways of the targets]
Viral genome structure (ko03230)
Viral replication (ko03240)
Hepatitis C (ko05160)

[Metabolism]
Enzyme: CYP3A
Transporter: ABCB1, ABCG2, SLCO1B1

[Interactions]
CYP induction: CYP3A4
Transporter inhibition: ABCB1, ABCG2, SLCO1B1, SLCO1B3

[Class]
Antiviral
DG03198  Anti-HCV agent
Metabolizing enzyme substrate
DG01633  CYP3A/CYP3A4 substrate
Metabolizing enzyme inducer
DG02853  CYP3A/CYP3A4 inducer
DG01635  CYP3A4 inducer
Transporter substrate
DG01665  ABCB1 substrate
DG01913  ABCG2 substrate
DG02856  SLCO1B1 substrate
Transporter inhibitor
DG01622  ABCB1 inhibitor
DG02862  ABCG2 inhibitor
DG02865  SLCO1B1 inhibitor
DG02907  SLCO1B3 inhibitor

[Classification]
Anatomical Therapeutic Chemical (ATC) classification > J ANTIINFECTIVES FOR SYSTEMIC USE > J05 ANTIVIRALS FOR SYSTEMIC USE > J05A DIRECT ACTING ANTIVIRALS > J05AP Antivirals for treatment of HCV infections > J05AP58 Daclatasvir, asunaprevir and beclabuvir
Drug groups > Antiviral > DG03198  Anti-HCV agent
Drug groups > Metabolizing enzyme substrate > DG01633  CYP3A/CYP3A4 substrate
Drug groups > Metabolizing enzyme inducer > DG02853  CYP3A/CYP3A4 inducer > DG01635  CYP3A4 inducer
Drug groups > Transporter substrate > DG01665  ABCB1 substrate
Drug groups > Transporter substrate > DG01913  ABCG2 substrate
Drug groups > Transporter substrate > DG02856  SLCO1B1 substrate
Drug groups > Transporter inhibitor > DG01622  ABCB1 inhibitor
Drug groups > Transporter inhibitor > DG02862  ABCG2 inhibitor
Drug groups > Transporter inhibitor > DG02865  SLCO1B1 inhibitor
Drug groups > Transporter inhibitor > DG02907  SLCO1B3 inhibitor
Antimicrobials > Antivirals > Polyprotein cleavage inhibitor > HCV NS3/4A inhibitor
New drug approvals in Japan [br08318.html] > Drugs with new active ingredients
Drug metabolizing enzymes and transporters [br08309.html] > Drug metabolizing enzymes
Drug metabolizing enzymes and transporters [br08309.html] > Drug transporters

[Comment]
Daclatasvir is a substrate of CYP3A4 and P-glycoprotein (P-gp) , and it is an inhibitor of the following transporters: P-gp, OATP1B1, OATP1B3 and BCRP.
Asunaprevir is a substrate of CYP3A, P-gp and OATP1B1, and it is an inhibitor of CYP2D6, OATP1B1, OATP1B3 and P-gp and a inducer of CYP3A4.
Beclabuvir is a substrate of CYP3A, P-gp and BCRP, and it is an inhibitor of P-gp, BCRP, OATP1B1 and OATP1B3 and a inducer of CYP3A4.
ATC code: J05AP58

[Cross-references]
PubChem: 328082974
